Measured equilibrium constants and enthalpies of enzyme-catalysed reactions
glycine(aq) + NAD+(aq) + THF(aq) = 5,10-CH2-THF(aq) + NADH(aq) + NH3(aq) + CO2(aq)
  Liegel J.; "The Equilibrium Constant for the Glycine Synthase Reaction"; Thesis The University of Texas (1985).
  - K' 0.00156, T 311.15 K, pH 7, I 0.25 M, rating A

Thermodynamics of the reactions of glycine cleavage system (EC 1.1.-.-), NIST TECRDB.